Organism: Bacillus subtilis 168
Source: BsubCyc 2.6

Steps:
1. thiamin + ATP => H+ + thiamin diphosphate + AMP (EC 2.7.6.2)
   enzyme: thiamin pyrophosphokinase, encoded by thiN (BSU15800); evidence: experimental, PMID 15150256, 16291685

Genes (1): thiN

The pathway described above is: thiamin salvage III

Identifier: PWY-6898
Pathway class: Thiamine Diphosphate Salvage
Linked pathways: thiamin -> salvage
Evidence: computational, experimental
References: PMID 15150256

Summary:
General Background

Thiamin, also known as vitamin B1, is known to play a fundamental role in energy metabolism. Its discovery followed from the original early research on the anti-beriberi factor found in rice bran. Beriberi, a neurological disease, was particularly prevalent in Asia, where the refining of rice resulted in the removal of the thiamin-containing husk. The anti-beriberi substance was crystallized from rice polishings by Jansen and Donath in 1926. The structure and synthesis of thiamin were reported by Williams. The compound was named thiamine when it was believed to be an amine. When it became clear that it is not an amine, the 'e' was dropped, and the name was changed to thiamin [PMID 16550223].

About This Pathway

The active form of thiamin is thiamin diphosphate. The non-phosphorylated form thiamin is not produced as an intermediate in the de novo biosynthetic route, but is found in the environment as a degradation product.

Many microbes possess transporters that allow them to import thiamin [PMID 16291685], as well as salvage pathways that regenerate the active form. One such pathway, which is described here, consists of the direct conversion of thiamin to thiamin diphosphate [PMID 15150256].

This single-step thiamin salvage pathway was originally thought to occur only in eukaryotes, but the discovery of the enzyme in Bacillus subtilis revealed that it is also used by bacteria.
